Biosynthetic pathway of melatonin in plants
Melatonin and its relationship to plant hormones. M B Arnao, et al. Ann Bot. 2018 Feb;121(2):195-207. PMC5808790, Fig. 1

Biosynthetic pathway of melatonin in plants. The enzymes of the respective steps are: T5H, tryptophan 5-hydroxylase; TDC, tryptophan decarboxylase; SNAT, serotonin N-acetyltransferase; ASMT, acetylserotonin methyltransferase; and COMT, caffeic acid O-methyltransferase.

Candidate Homo sapiens genes, from OCR of the figure and alias matching: TPH1, AANAT, COMT, ASMT
